GDP
KEGG glycan G10620
Also called: Guanosine 5'-diphosphate; Guanosine diphosphate; (GDP)1

## Properties
- Composition: (GDP)1

## Reactions
- GDP-L-fucose + G00103 <=> GDP + G00104 (R05904, EC 2.4.1.152)
- GDP-L-fucose + GM1 <=> GDP + Fucosyl-GM1 (R05944, EC 2.4.1.-)
- GDP-L-fucose + Galactosylgloboside <=> GDP + Globo-H (R05968, EC 2.4.1.69)
- GDP-D-mannose + N,N'-Chitobiosyldiphosphodolichol <=> GDP + G00003 (R05972, EC 2.4.1.142)
- GDP-D-mannose + G00003 <=> GDP + G00004 (R05973, EC 2.4.1.132)
- GDP-L-fucose + G00015 <=> GDP + Core fucose (R05988, EC 2.4.1.68)
- GDP-L-fucose + G00015 <=> GDP + G00178 (R06015, EC 2.4.1.214)
- GDP-L-fucose + Paragloboside <=> GDP + IV2Fuc-nLc4Cer (R06024, EC 2.4.1.69)
- GDP-L-fucose + Paragloboside <=> GDP + III3Fuc-nLc4Cer (R06025, EC 2.4.1.152, 2.4.1.65)
- GDP-L-fucose + IV3Gala-nLc4-Cer <=> GDP + Type II B antigen (R06027, EC 2.4.1.-)
- 1,4-beta-D-Glucan(n+1) + GDP <=> 1,4-beta-D-Glucan(n) + GDP-glucose (R06030, EC 2.4.1.29)
- GDP-L-fucose + Gal-TypeIIA glycolipid <=> GDP + Type IIIH glycolipid (R06031, EC 2.4.1.69)
- GDP-L-fucose + nLc6Cer <=> GDP + VI2Fuc-nLc6 (R06035, EC 2.4.1.69)
- GDP-L-fucose + nLc6Cer <=> GDP + V3Fuc-nLc6Cer (R06038, EC 2.4.1.152, 2.4.1.65)
- GDP-L-fucose + nLc8Cer <=> GDP + G00084 (R06039, EC 2.4.1.152, 2.4.1.65)
- GDP-L-fucose + G00073 <=> GDP + G00074 (R06041, EC 2.4.1.69)
- GDP-L-fucose + Sialyl-3-paragloboside <=> GDP + IV3NeuAc,III3Fuc-nLc4Cer (R06075, EC 2.4.1.65, 2.4.1.-)
- GDP-L-fucose + VI2Fuc-nLc6 <=> GDP + G00081 (R06076, EC 2.4.1.152, 2.4.1.65)
- GDP-L-fucose + iso-nLc8Cer <=> GDP + Monofucosyllactoisooctaosylceramide (R06085, EC 2.4.1.69)
- GDP-L-fucose + Monofucosyllactoisooctaosylceramide <=> GDP + G00079 (R06086, EC 2.4.1.69)
- GDP-L-fucose + iso-nLc8Cer <=> GDP + Monofucosyllactoisooctaosylceramide (R06089, EC 2.4.1.69)
- GDP-L-fucose + Monofucosyllactoisooctaosylceramide <=> GDP + G00079 (R06090, EC 2.4.1.69)
- GDP-L-fucose + IV2Fuc-nLc4Cer <=> GDP + III3,IV2Fuc-nLc4Cer (R06095, EC 2.4.1.152, 2.4.1.65)
- GDP-glucose + D-Glucose 6-phosphate <=> Trehalose 6-phosphate + GDP (R06125, EC 2.4.1.36)
- G00005 + GDP-D-mannose <=> G10526 + GDP (R06127, EC 2.4.1.131)
- G10526 + GDP-D-mannose <=> G00006 + GDP (R06128, EC 2.4.1.131)
- GDP-L-fucose + Lc4Cer <=> GDP + Fuc-Lc4Cer (R06155, EC 2.4.1.65)
- GDP-L-fucose + Lc4Cer <=> GDP + IV2Fuc-Lc4Cer (R06156, EC 2.4.1.69)
- GDP-L-fucose + Type IA glycolipid <=> GDP + ALeb glycolipid (R06162, EC 2.4.1.65)
- GDP-L-fucose + IV2Fuc-Lc4Cer <=> GDP + IV2Fuc,III4Fuc-Lc4Cer (R06163, EC 2.4.1.65)
- GDP-L-fucose + Type IB glycolipid <=> GDP + BLeb glycolipid (R06164, EC 2.4.1.65)
- GDP-L-fucose + 3'-isoLM1 <=> GDP + Fuc-3'-isoLM1 (R06165, EC 2.4.1.65)
- GDP-L-fucose + G00038 <=> GDP + Type IB glycolipid (R06170, EC 2.4.1.69)
- GDP-D-mannose + G10532(n) <=> GDP + G10532(n+1) (R06213, EC 2.4.1.-)
- GDP-L-fucose + V3Fuc-nLc6Cer <=> GDP + V3Fuc,III3Fuc-nLc6Cer (R06221, EC 2.4.1.152, 2.4.1.65)
- GDP-L-fucose + G00084 <=> GDP + G00085 (R06222, EC 2.4.1.152, 2.4.1.65)
- GDP-L-fucose + G00085 <=> GDP + G00086 (R06224, EC 2.4.1.152, 2.4.1.65)
- GDP-L-fucose + G00081 <=> GDP + Trifucosyl Lewis y (R06227, EC 2.4.1.152, 2.4.1.65)
- GDP-L-fucose + nLc6Cer <=> GDP + III3Fuc-nLc6Cer (R06230, EC 2.4.1.152, 2.4.1.65)
- GDP-D-mannose + G00004 <=> GDP + G00005 (R06238, EC 2.4.1.257)
- GDP-D-mannose + G00011 <=> GDP + G10694 (R06986, EC 2.4.1.232)
- GDP-D-mannose + G10694 <=> GDP + G01813 (R08599, EC 2.4.1.232)
- GDP-L-fucose + [Protein]-L-serine <=> GDP + G13052 (R09295, EC 2.4.1.221)
- GDP-D-mannose + G13027 <=> GDP + G10737 (R09300, EC 2.4.1.-)
- GDP-D-mannose + G10737 <=> GDP + G10842 (R09301, EC 2.4.1.-)
- GDP-D-mannose + G10842 <=> GDP + G10843 (R09302)
- GDP-D-mannose + G10843 <=> GDP + G11055 (R09303, EC 2.4.1.-)
- GDP-L-fucose + G00179 <=> GDP + G13056 (R09318, EC 2.4.1.214)
- GDP-L-fucose + G00014 <=> GDP + G10770 (R09319, EC 2.4.1.68)
- GDP-L-fucose + G13058 <=> GDP + G13059 (R09324, EC 2.4.1.-)
- GDP-L-fucose + G10770 <=> GDP + G05477 (R11318, EC 2.4.1.214)
- GDP-D-mannose + Triacylated phosphatidyl-myo-inositol dimannoside <=> GDP + Triacylated phosphatidyl-myo-inositol trimannoside (R11994, EC 2.4.1.-)
- GDP-D-mannose + Tetraacylated phosphatidyl-myo-inositol dimannoside <=> GDP + Tetraacylated phosphatidyl-myo-inositol trimannoside (R11995, EC 2.4.1.-)
- GDP-D-mannose + 1-Phosphatidyl-D-myo-inositol <=> GDP + Phosphatidyl-myo-inositol monomannoside (R12038, EC 2.4.1.345)
- GDP-D-mannose + Phosphatidyl-myo-inositol monomannoside <=> GDP + Phosphatidyl-myo-inositol dimannoside (R12040, EC 2.4.1.346)
- GDP-D-mannose + Triacylated phosphatidyl-myo-inositol monomannoside <=> GDP + Triacylated phosphatidyl-myo-inositol dimannoside (R12041, EC 2.4.1.346)
- GDP-D-mannose + G13156 <=> GDP + G13158 (R12740, EC 2.4.1.378)
- GDP-D-mannose + alpha-D-Galactosyl-diphospho-ditrans,octacis-undecaprenol <=> GDP + G13159 (R12741, EC 2.4.1.379)
- GDP-D-mannose + G13159 <=> GDP + G13160 (R12742, EC 2.4.1.380)
- GDP-D-mannose + G13156 <=> GDP + G13162 (R12745, EC 2.4.1.383)
- Type II A antigen + GDP-L-fucose <=> III3,IV2Fuca,IV3GalNAca-nLc4-Cer + GDP (R13173, EC 2.4.1.65)
- Type II B antigen + GDP-L-fucose <=> III3,IV2Fuca,IV3Gala-nLc4-Cer + GDP (R13174, EC 2.4.1.65)
- GDP-D-mannose + G13356 <=> GDP + G13357 (R13393, EC 2.4.1.-)

## Comment
- Same as: C00035
